Organism: Leptospira borgpetersenii serovar Hardjo-bovis (strain L550)

Member: Elongation factor P, gene efp (LBL_4234), UniProt Q04WK0
  Location: Cytoplasm
  Function: Involved in peptide bond synthesis. Stimulates efficient translation and peptide-bond synthesis on native or reconstituted 70S ribosomes in vitro. Probably functions indirectly by altering the affinity of the ribosome for aminoacyl-tRNA, thus increasing their reactivity as acceptors for peptidyl transferase.
  Evidence for the pathway: by sequence model

Pathway: polypeptide chain elongation (protein biosynthesis) in Leptospira borgpetersenii serovar Hardjo-bovis (strain L550).
